programmed cell death protein 5
KEGG ortholog K06875
Symbol: PDCD5, TFAR19

[Functional classification]
  KEGG Orthology (KO) > Not Included in Pathway or Brite > Unclassified: signaling and cellular processes > Signaling proteins

[Genes in model organisms]
  Homo sapiens (human): PDCD5
  Mus musculus (house mouse): Pdcd5
  Drosophila melanogaster (fruit fly): PDCD-5
  Caenorhabditis elegans (nematode): D2005.3
  Saccharomyces cerevisiae (budding yeast): SDD2
  Arabidopsis thaliana (thale cress): AT1G29850
  Rattus norvegicus (rat): Pdcd5, Pdcd5l1
  Danio rerio (zebrafish): pdcd5
  Schizosaccharomyces pombe (fission yeast): SPOM_SPAC23C4.09C
  Oryza sativa japonica (Japanese rice): 9269971

[Cross-references]
  COG: COG2118
